Protein complexes predicted from mass spectrometry experiments, hu.MAP 3.0, confidence level 1 of 6 (1 is the highest)
Organism: Homo sapiens

Complex 02920.1: DCUN1D2, ZC3HC1, DHRS1, TPPP3, RNF39
Complex 02921.1: ARL17A, TMEM74, SPRTN
Complex 02922.1: PIP4K2A, AFF3, GRM3, PNISR
Complex 02923.1: TBC1D3F, ZBTB49, WDR83
Complex 02924.1: CLASP2, MTCL2, MARK2
Complex 02925.1: RSPH3, ROPN1L, RSPH14
Complex 02926.1: STAT6, NR1I3, NCOA1
Complex 02927.1: SLC6A20, ATP8A1
Complex 02928.1: NDUFS8, NDUFA1, NDUFB3, NDUFA3, NDUFB2, NDUFA7, NDUFB10, MT-ND1, MT-ND2, MT-ND5, NDUFV3, DNAJC30, NDUFB11, NDUFB9
Complex 02929.1: OR10H2, IL10RB, ANO10, KCNG1
Complex 02930.1: PRODH, SLC23A3, BRAP
Complex 02931.1: TNFSF14, TNNT3, MYL11
Complex 02932.1: LIAS, GCSH
Complex 02933.1: HSD3B1, HSD3B2, TMEM38A
Complex 02934.1: ZNF136, FBLN2, EFEMP1, ZNF628, ZNF627, ZNF778, ZNF696
Complex 02935.1: MRPL12, MTFR1L
Complex 02936.1: SPTB, IL4R, IL13, IL13RA1
Complex 02937.1: RPL31, NOP14, ZNF771, ZC3H8
Complex 02938.1: BPI, CEACAM6, CFAP58, ELOA2
Complex 02939.1: FGF17, ANKRD17
Complex 02940.1: PCF11, PHLDA2, TSEN2, TSEN15, CLP1, TSEN34
Complex 02941.1: MFSD11, TMEM41B
Complex 02942.1: RALBP1, REPS2
Complex 02943.1: PDZK1, SH2D5, SLC19A3, ASNSD1
Complex 02944.1: RCC1L, YARS2
Complex 02945.1: RAB5C, RAB7A, RAB14, RAB1A
Complex 02946.1: NSMF, KCTD15
Complex 02947.1: ESR1, PPP1R14C
Complex 02948.1: WIZ, MIER2, CDYL2, Q9UEU5
Complex 02949.1: SMAD9, LCTL, SMAD5, SEMA4A, LEMD3
Complex 02950.1: MTX2, IMMT, MTX3, APOOL, CRACR2B, CARD19, TRAK1, SAMM50
Complex 02951.1: NUAK1, TMEM102, RAB3IL1, RAB3IP
Complex 02952.1: TNNC2, CD300C, CNPPD1
Complex 02953.1: DCAF8L2, RBX1, CUL4A, CUL4B, BRWD3, CRBN, DDA1, DCAF16
Complex 02954.1: ARFIP2, ARFIP1
Complex 02955.1: SEMG1, SEMG2, MSS51, Q6ZV77, BHLHE23, MTIF3
Complex 02956.1: TXLNA, C1orf122, TXLNB, TXLNG
Complex 02957.1: CLDN3, HPRT1, PRTFDC1
Complex 02958.1: SERPINC1, Q9BXT5
Complex 02959.1: STK38, MOB2, MOB1B, MOB1A, STK38L
